Reaction catalysed:
- a (2E)-enoyl-CoA + NADPH + H(+) = a 2,3-saturated acyl-CoA + NADP(+)
Rhea reactions: a (2E)-enoyl-CoA + NADPH + H(+) = a 2,3-saturated acyl-CoA + NADP(+) (RHEA:33763)
Pathways recorded on its proteins:
- Lipid metabolism; fatty acid biosynthesis (5)
- Lipid metabolism; fatty acid metabolism (1)

Swiss-Prot proteins (7 in 7 organisms):
- Cavia porcellus (Guinea pig): PECR (Q9JIF5)
- Euglena gracilis: TER (Q5EU90)
- Homo sapiens (Human): PECR (Q9BY49)
- Mus musculus (Mouse): Pecr (Q99MZ7)
- Pongo abelii (Sumatran orangutan) (Pongo pygmaeus abelii): PECR (Q5RCH8)
- Rattus norvegicus (Rat): Pecr (Q9WVK3)
- Schizosaccharomyces pombe (strain 972 / ATCC 24843) (Fission yeast): SPBC646.07c (O94511)

This is EC 1.3.1.38, trans-2-enoyl-CoA reductase (NADPH).
Class: Oxidoreductases (EC 1.-.-.-) > Acting on the CH-CH group of donors (EC 1.3.-.-) > With NAD(+) or NADP(+) as acceptor (EC 1.3.1.-)
Comments:
- Not identical with EC 1.3.1.37 (cf. EC 1.3.1.8).
